Interferon type I signalling pathway diagram of the COVID‐19 Disease Map integrated with TF activity derived from transcriptomics data after SARS‐CoV‐2 infection
COVID19 Disease Map, a computational knowledge repository of virus–host interaction mechanisms. Marek Ostaszewski, et al. Mol Syst Biol. 2021 Oct;17(10):e10387. PMC8524328, F5

A zoom was applied in the area containing the most active TFs (red nodes) after infection. Node shapes: host genes (rectangles), host molecular complex (octagons), viral proteins (V shape), drugs (diamonds) and phenotypes (triangles).

Possible Homo sapiens genes, matched automatically to the figure's text: RELA, PAM, JUN, INA, TLR7, AR, TANK, IKBKE, ENG
